RHEA:81695: prostaglandin A2-S-(R)-glutathione(in) + ATP + H2O = prostaglandin A2-S-(R)-glutathione(out) + ADP + phosphate + H(+)

Left side:
- prostaglandin A2-S-(R)-glutathione [(R)-PGA2-S-glutathione conjugate(2−)] (inside): CHEBI:133768; formula C30H45N3O10S, charge -2; SMILES CCCCC[C@H](O)/C=C/[C@H]1[C@H](SC[C@H](NC(=O)CC[C@H]([NH3+])C(=O)[O-])C(=O)NCC(=O)[O-])CC(=O)[C@@H]1C/C=C\CCCC(=O)[O-]
- ATP [ATP(4−)]: CHEBI:30616; formula C10H12N5O13P3, charge -4; SMILES Nc1ncnc2c1ncn2[C@@H]1O[C@H](COP(=O)([O-])OP(=O)([O-])OP(=O)([O-])[O-])[C@@H](O)[C@H]1O
- H2O [water]: CHEBI:15377; formula H2O, charge 0; SMILES O
Right side:
- prostaglandin A2-S-(R)-glutathione [(R)-PGA2-S-glutathione conjugate(2−)] (outside): CHEBI:133768; formula C30H45N3O10S, charge -2; SMILES CCCCC[C@H](O)/C=C/[C@H]1[C@H](SC[C@H](NC(=O)CC[C@H]([NH3+])C(=O)[O-])C(=O)NCC(=O)[O-])CC(=O)[C@@H]1C/C=C\CCCC(=O)[O-]
- ADP [ADP(3−)]: CHEBI:456216; formula C10H12N5O10P2, charge -3; SMILES Nc1ncnc2c1ncn2[C@@H]1O[C@H](COP(=O)([O-])OP(=O)([O-])[O-])[C@@H](O)[C@H]1O
- phosphate [hydrogenphosphate]: CHEBI:43474; formula HO4P, charge -2; SMILES O=P([O-])([O-])O
- H(+) [hydron]: CHEBI:15378; formula H, charge 1; SMILES [H+]
Reaction SMILES (left to right): CCCCC[C@H](O)/C=C/[C@H]1[C@H](SC[C@H](NC(=O)CC[C@H]([NH3+])C(=O)[O-])C(=O)NCC(=O)[O-])CC(=O)[C@@H]1C/C=C\CCCC(=O)[O-].NC1=NC=NC2=C1N=CN2[C@@H]1O[C@H](COP(=O)([O-])OP(=O)([O-])OP(=O)([O-])[O-])[C@@H](O)[C@H]1O.[H]O[H]>>CCCCC[C@H](O)/C=C/[C@H]1[C@H](SC[C@H](NC(=O)CC[C@H]([NH3+])C(=O)[O-])C(=O)NCC(=O)[O-])CC(=O)[C@@H]1C/C=C\CCCC(=O)[O-].NC1=NC=NC2=C1N=CN2[C@@H]1O[C@H](COP(=O)([O-])OP(=O)([O-])[O-])[C@@H](O)[C@H]1O.O=P([O-])([O-])O.[H+]
Status: approved, transport across a membrane, chemically balanced.

Enzymes curated in Swiss-Prot (6 proteins, 6 organisms):
- Homo sapiens (Human): ABCC1, ATP-binding cassette sub-family C member 1 (P33527; physiological direction left-to-right; experimental; PMID:9426231)
- Bos taurus (Bovine): ABCC1, ATP-binding cassette sub-family C member 1 (Q8HXQ5; physiological direction left-to-right; by similarity)
- Canis lupus familiaris (Dog) (Canis familiaris): ABCC1, ATP-binding cassette sub-family C member 1 (Q6UR05; physiological direction left-to-right; by similarity)
- Macaca fascicularis (Crab-eating macaque) (Cynomolgus monkey): ABCC1, ATP-binding cassette sub-family C member 1 (Q864R9; physiological direction left-to-right; by similarity)
- Mus musculus (Mouse): Abcc1, ATP-binding cassette sub-family C member 1 (O35379; physiological direction left-to-right; by similarity)
- Rattus norvegicus (Rat): Abcc1, ATP-binding cassette sub-family C member 1 (Q8CG09; physiological direction left-to-right; by similarity)

Literature: PMID:9426231
